chemerin receptor 2
Class: G protein-coupled receptor
Family: Chemerin receptors
Genes: human CMKLR2; mouse Cmklr2; rat Cmklr2

Ligands:
- Endogenous: chemerin [RARRES2] (agonist, full agonist; pEC50 8.8-9.6; human; PMID 18165312, 23396314)
- Endogenous: chemerin [RARRES2] (agonist, full agonist; pKd 8.3; human; PMID 18165312)
- OSTN (81-102) (agonist; pEC50 6.2; human; PMID 31675498)
- chemerin C-terminal peptide (agonist, selective; pEC50 9.0; human; PMID 18165312)